# CCL2
Type: protein
Organism: Homo sapiens
Identifier: P13500
Protein name: C-C motif chemokine 2

Targets:
- CCL2 up-regulates ARDS (phenotype) (indirect). PMID 32446778
- CCL2 up-regulates Immune_response (phenotype) (indirect). PMID 32283152
- CCL2 up-regulates Inflammation (phenotype) (indirect). PMID 32446778
- CCL2 up-regulates M2_polarization (phenotype) (indirect). PMID 33505964
- CCL2 up-regulates Macrophage_activation (phenotype) (indirect). PMID 32283152
- CCL2 up-regulates the activity of CCR2 by binding. PMID 20219869
- CCL2 up-regulates the activity of CCR4 by binding. PMID 17160712